Candidate Homo sapiens genes, from OCR of the figure and alias matching: TLR4, TLR9, TLR7, TH

Caption: “Four Hits” Hypothesis of IgA Nephropathy. In individuals with a genetic predisposition to IgA nephropathy, infection, or other events destroy the mucosal barrier defense function. Chronic stimulation such as pathogenic microbial or alimentary antigens are taken up by antigen-presenting cells, thereby activating B cells, and differentiating into plasma cell secreted IgA in T-cell-dependent or non-dependent manners. Due to the abnormal regulation of mucosal-bone marrow axis, the mis-expression of homing receptors on the surface of B/plasm cells leads to increased synthesis of poorly glycosylated IgA1 (Gd-IgA1) and self-aggregation to form aggregated Gd-IgA1 (Hit 1). The aberrant exposure of GalNAc of Gd-IgA1 as antigen stimulates B cells to differentiate into plasma cells and synthesizes anti-Gd-IgA1 autoantibodies (Hit 2). The Gd-IgA1 immune complex (Gd-IgA1-IC) is formed by anti-Gd-IgA1 autoantibodies binding to Gd-IgA1 along with soluble sCD89 (Hit 3). Macromolecular Gd-IgA1-IC binds to the IgA receptor (CD71) expressed on mesangial cells and deposits on the glomerular mesangium. Subsequently, the mesangial cells release various inflammatory factors (cytokines, chemokines, growth factors, etc.) under the stimulation of ICs, attracting and recruiting multiple subsets of T cells, macrophages, neutrophils infiltration, and activating the lectin pathway and alternative pathway of the complement system. Synergistic effects lead to glomerular injuries such as mesangial hyperplasia, matrix expansion, and interstitial fibrosis (Hit 4). DC, Dendritic cell; TLRs, Toll like receptors; APRIL, a proliferation-inducing ligand; DAMPs, damage-associated molecular patterns; PAMPs, pathogen-associated molecular patterns; Gd-IgA1, poorly glycosylated IgA1/Galactose-deficient IgA1; AP, The alternative pathway; LP, The lectin pathway.
Paper: The Role of Immune Modulation in Pathogenesis of IgA Nephropathy. Sheng Chang, et al. Front Med (Lausanne). 2020;7:92. PMC7105732, F1
Pathway figure: “Four Hits” Hypothesis of IgA Nephropathy
